xyloglucan degradation locus of Bacteroides fluxus (PUL0066)

Experimentally studied polysaccharide utilization locus (dbCAN-PUL).
Substrate: xyloglucan
Direction: degradation
Organism: Bacteroides fluxus
Genome: GL882630.1, 4456-29812
Loci: HMPREF9446_01788-HMPREF9446_01800
Evidence: bicinchoninic acid (BCA) reducing-sugar assay, enzyme product analysis, affinity gel electrophoresis, isothermal titration calorimetry
PMID: 31420336
CAZyme families: GH2,GH3,GH31_4,GH43_12|CBM91,GH5_4,GH95
Paper: Adaptation of Syntenic Xyloglucan Utilization Loci of Human Gut Bacteroidetes to Polysaccharide Side Chain Diversity. 31420336, Appl Environ Microbiol. 2019 Oct 1;85(20). pii: AEM.01491-19. doi: 10.1128/AEM.01491-19. Print 2019 Oct 15.

Genome sequencing has revealed substantial variation in the predicted abilities of individual species within animal gut microbiota to metabolize the complex carbohydrates comprising dietary fiber. At the same time, a currently limited body of functional studies precludes a richer understanding of how dietary glycan structures affect the gut microbiota composition and community dynamics. Here, using biochemical and biophysical techniques, we identified and characterized differences among recombinant proteins from syntenic xyloglucan utilization loci (XyGUL) of three Bacteroides and one Dysgonomonas species from the human gut, which drive substrate specificity and access to distinct polysaccharide side chains. Enzymology of four syntenic glycoside hydrolase family 5 subfamily 4 (GH5_4) endo-xyloglucanases revealed surprising differences in xyloglucan (XyG) backbone cleavage specificity, including the ability of some homologs to hydrolyze congested branched positions. Further, differences in the complement of GH43 alpha-l-arabinofuranosidases and GH95 alpha-l-fucosidases among syntenic XyGUL confer distinct abilities to fully saccharify plant species-specific arabinogalactoxyloglucan and/or fucogalactoxyloglucan. Finally, characterization of highly sequence-divergent cell surface glycan-binding proteins (SGBPs) across syntenic XyGUL revealed a novel group of XyG oligosaccharide-specific SGBPs encoded within select Bacteroides IMPORTANCE The catabolism of complex carbohydrates that otherwise escape the endogenous digestive enzymes of humans and other animals drives the composition and function of the gut microbiota. Thus, detailed molecular characterization of dietary glycan utilization systems is essential both to understand the ecology of these complex communities and to manipulate their compositions, e.g., to benefit human health. Our research reveals new insight into how ubiquitous members of the human gut microbiota have evolved a set of microheterogeneous gene clusters to efficiently respond to the structural variations of plant xyloglucans. The data here will enable refined functional prediction of xyloglucan utilization among diverse environmental taxa in animal guts and beyond.

Genes in order:

HMPREF9446_01789, 1-29 (-): hypothetical protein
HMPREF9446_01788, 1-3177 (+): transporter, TC 1.B.14.6.1
HMPREF9446_01790, 3220-4899 (+): SusD family protein
HMPREF9446_01791, 4932-6734 (+): conserved domain protein
HMPREF9446_01792, 6868-8436 (-): CAZyme, GH43_12 + CBM91
HMPREF9446_01793, 8678-10423 (+): CAZyme, GH5_4
HMPREF9446_01794, 10499-10642 (+): hypothetical protein
HMPREF9446_01795, 10664-14722 (+): transcription factor, HTH_AraC,HTH_AraC,DBD-SUPERFAMILY + 0036286,DBD-SUPERFAMILY + 0035607
HMPREF9446_01796, 14808-17735 (+): CAZyme, GH31_4
HMPREF9446_01797, 17768-20356 (+): CAZyme, GH2
HMPREF9446_01798, 20425-22644 (+): CAZyme, GH3
HMPREF9446_01799, 22684-22836 (+): hypothetical protein
HMPREF9446_01800, 22853-25357 (+): CAZyme, GH95